isopimaric acid biosynthesis

Organisms with evidence: Abies grandis, Picea abies, Pinus taeda
Source: MetaCyc

Identifier: PWY-5422
Pathway class: Resin Acid Biosynthesis
Part of: superpathway of diterpene resin acids biosynthesis
Expected taxonomic range: Coniferales
Expected taxonomic range: Pinidae
References: PMID 8135873, 17082986, 8053674, 16848519, 15310829, 10748716, 11112547, 15911762, 16497345, 16114093, 11269960, 11337413, 11105567, 9428161, 8798524

Summary:
General Background

Oleoresin (also simply termed 'resin' or 'pitch') is a viscous secretion common in coniferous trees, which is involved in the chemical and physical defense of conifers against predators (such as bettles and fungal pathogens). The accumulated resin is released upon tissue injury and/or produced at the site of infestation (for review, see [PMID 11337413]). The predator is killed, encased in resin and expelled from the bore point of entry (a process called 'pitching out'). This process has the dual function of killing and expelling the predator, but also to form a physical barrier around the wound through evaporation of the oleoresin turpentine which allows the resin acids to seal the wound [Croteau85, Gijzen93]. Oleoresin is composed in roughly equal parts of volatile turpentine (a mixture of monoterpenes and sesquiterpenes) and rosin (also known as diterpene resin acids). The exact composition of turpentine and rosin varies from one conifer species to the next, as well as depending on the resin-producing tissue analyzed [PMID 11337413]. The main constituents of these fractions have been regrouped in the following pathways: superpathway of oleoresin turpentine biosynthesis and superpathway of diterpene resin acids biosynthesis.

Concerning this pathway:

Diterpene resin acids (DRAs) are major constituents of conifer oleoresin. They play important roles in conifer defense against insects (e.g. bark boring beetle) and microbial pathogens. DRAs are usually classified into two main categories: abietanes and pimaranes. Abietane-type diterpenes have been known to possess a variety of biological activities, such as antibacterial [Kobayashi88], cardiovascular [PMID 11105567], antioxidant [PMID 16848519] and aldose reductase and α-glucosidase inhibitory activities [PMID 10748716]. DRAs of the abietane family, characterized by the perhydrophenanthrene-type tricyclic ring structure of normal absolute configuration (C10 β-methyl) with an isopropyl group at C13 of the C ring, are the principal constituents of the rosin fraction of grand fir ( Abies grandis) oleoresin [PMID 11112547]. Pimarene-type diterpenes have been involved in a variety of biological processes: inhibition of platelet formation [PMID 8135873], antimicrobial activity [PMID 9428161, 16114093], or anti-inflammatory agents [PMID 9428161] (for review, see [PMID 8135873]).

Isopimaric acid, an pimarane-type DRA, is one of the principal resin acids [PMID 17082986, 11269960]. This compound has been shown to have antimicrobial properties when used against multidrug-resistant and EMRSA strains of Staphylococcus aureus [PMID 16114093]. Moreover, isopimaric acid was demonstrated to inhibit strongly spore germination of the ascomycete Ophiostoma ips (a parasitic fungus closely associated with bark-boring beetle) [Kopper05]. The formation of this acid involves the formation of the pimarane skeleton via cyclization of the diterpenoid precursor geranylgeranyl diphosphate. This cyclization occurs via the formation of the intermediate (+)-copalyl diphosphate and is followed by the stepwise oxidation of the C18 methyl group of the derived olefin (+)-isopimara-7,15-diene. Several abietadiene synthases have been identified, which can produce a variety of other olefins including (+)-isopimara-7,15-diene [PMID 8798524, 15310829, 16497345]. The mechanism of oxidation of (+)-isopimara-7,15-diene to isopimaric acid resembles that of the oxidation of ent-kaurene to ent-kaur-16-en-19-oate and that ent-kaur-16-en-19-oate to gibberellin A12 (see GA12 biosynthesis) in which a single multifunctional enzyme (ent-kaurene oxidase) catalyze the consecutive oxidation steps. No single enzyme has been found to date that could catalyze all three conversion steps from (+)-isopimara-7,15-diene to isopimaric acid, however, one enzyme from Pinus taeda (loblolly pine) could catalyze the two oxidation steps between isopimaradienol and isopimaric acid [PMID 15911762]. This same enzyme was additionally shown to be involved in the formation of other diterpene resin acids (such as dehydroabietate, levopimaric acid and neoabietic acid) [PMID 15911762]. To date, however, no enzyme catalyzing the first step of oxidation of (+)-isopimara-7,15-diene to isopimaradienol has been identified.

Reaction steps:
1. geranylgeranyl diphosphate => (+)-copalyl diphosphate (EC 5.5.1.12; RXN-4861)
   enzyme: copalyl diphosphate synthase [Salvia fruticosa], encoded by CDS (A0A0A7RQ84)
   enzyme: (+)-copalyl diphosphate synthase [Picea abies], encoded by TPS-Iso (Q675L5); located in plastid
   enzyme: (+)-copalyl diphosphate synthase [Pinus taeda], encoded by TPS-LAS (Q50EK2)
   enzyme: ent-copalyl diphosphate synthase [Selaginella moellendorffii], encoded by CPSKSL1 (D8SAZ5), MDS (SELMODRAFT_450918)
   enzyme: (+)-copalyl diphosphate synthase [Abies grandis], encoded by gg-agi (Q38710)
   enzyme: (+)-copalyl diphosphate synthase [Picea abies], encoded by TPS-LAS (Q675L4)
2. (+)-copalyl diphosphate => (+)-isopimara-7,15-diene + diphosphate (EC 4.2.3.44; RXN-8514)
   enzyme: isopimara-7,15-diene synthase [Picea abies], encoded by TPS-Iso (Q675L5); located in plastid
3. H+ + (+)-isopimara-7,15-diene + NADPH + oxygen => isopimara-7,15-dienol + NADP+ + H2O (EC 1.14.13.-; RXN-8535)
   no enzyme is linked to this step in the database
4. isopimara-7,15-dienol + a reduced [NADPH-hemoprotein reductase] + oxygen => isopimaradiene-diol + an oxidized [NADPH-hemoprotein reductase] + H2O (EC 1.14.14.-; RXN-8536)
   enzyme: abietadienol hydroxylase [Pinus taeda], encoded by CYP720B1 (Q50EK6)
5. isopimaradiene-diol => isopimara-7,15-dienal + H2O (RXN-8537; spontaneous)
   enzyme: Abietadienol/abietadienal oxidase [Pinus taeda], encoded by CYP720B1 (Q50EK6)
6. isopimara-7,15-dienal + a reduced [NADPH-hemoprotein reductase] + oxygen => isopimarate + an oxidized [NADPH-hemoprotein reductase] + H2O + H+ (EC 1.14.13; RXN-8538)
   enzyme: abietadienol hydroxylase [Pinus taeda], encoded by CYP720B1 (Q50EK6)

Genes (7): CDS, TPS-Iso, TPS-LAS, CPSKSL1, gg-agi, MDS, CYP720B1
